Possible Homo sapiens genes, matched automatically to the figure's text: SOCS1, SOCS2, SOCS3, MEG3, EGFR, EGF, SRC, STAT3, OSM, TLR4, TLR9, MT-CO2, HOTAIR

Caption: Schematic of pathways activating STAT3 signaling. Once cytokines and growth factors such as interleukin‐6 (IL‐6), epidermal growth factor (EGF) and G‐proteins as positive regulators bind to their receptors, ligand‐bound receptors undergo conformational changes and activate Janus kinase (JAK) family. STAT3 molecules are phosphorylated on Y705 by intracellular non‐receptor tyrosine kinases (RTKs) such as JAK and RTKs such as EGF receptor, or STAT3 can also be activated directly by Src and Abl. While PTP, suppressor of cytokine signaling and protein inhibitor of activated STAT as the negative regulators can inhibit the activity of STAT3. The dimerization of two activated STAT3 molecules binding via SH2 domain enters the nucleus and then binds to target gene
Paper: STAT3 pathway in cancers: Past, present, and future. Han‐Qi Wang, et al. MedComm (2020). 2022 Jun;3(2):e124. PMC8942302, F3
Pathway figure: STAT3 pathway in cancers: Past, present, and future
